loxoprofen
Homo sapiens, Comparative Toxicogenomics Database, MeSH C040656

Loxoprofen metabolite results in increased expression of protein:
- CLDN1, CLDN3, CLDN5 (PMID 34506768)

Loxoprofen results in increased expression of mRNA:
- CLDN1, CLDN3, CLDN5 (PMID 34506768)

Loxoprofen results in increased expression of protein:
- CLDN1, CLDN3, CLDN5 (PMID 34506768)

Loxoprofen metabolite results in decreased phosphorylation of protein:
- MAPK1, MAPK3 (PMID 34506768)

Loxoprofen results in decreased phosphorylation of protein:
- MAPK1, MAPK3 (PMID 34506768)

Loxoprofen affects the activity of protein:
- CYP4A11 (PMID 37499995)

Effects on cell and tissue processes:
- loxoprofen results in increased apoptotic process, in Gastric Mucosa, Cells, Cultured (PMID 20190399)
- loxoprofen metabolite results in increased establishment of endothelial intestinal barrier, in Caco-2 Cells (PMID 34506768)
- [loxoprofen metabolite results in increased establishment of endothelial intestinal barrier] which results in decreased transport of lucifer yellow, in Caco-2 Cells (PMID 34506768)
- loxoprofen results in increased establishment of endothelial intestinal barrier, in Caco-2 Cells (PMID 34506768)
- [loxoprofen results in increased establishment of endothelial intestinal barrier] which results in decreased transport of lucifer yellow, in Caco-2 Cells (PMID 34506768)
